Relations of Homo sapiens MIR3655 in Comparative Toxicogenomics Database, through Pathway Commons

MIR3655 is affected by chromium(6+) [PMID 35101437].